Pathway figure: Regulation of renin in the macula densa and collecting ducts
Paper: Effect of Pituitary-Target Gland Axis on RAAS in the Context of COVID-19. Baofeng Wu, et al. Int J Med Sci. 2025;22(13). PMC12375137, F7
Automatic matches of the figure's words to Homo sapiens gene names (unchecked): AGT, ACE, REN, AVP

Caption: The regulation of renin in the macula densa and collecting ducts. AVP can bind to the V1aR of macula densa cells and the V2R of principal cells. AVP/V1aR stimulates the expression of nNOS and COX-2, leading to NO and PGE2 production by macula densa cells, which stimulates renin production by juxtaglomerular cells and subsequently induces an increase in Ang II and aldosterone levels to promote water reabsorption. AVP/V2R promotes renin gene expression by enhancing CREB phosphorylation through the cAMP/PKA pathway, and PKA also reduces ENaC degradation by phosphorylating Nedd4-2. AVP, arginine vasopressin; nNOS, neuronal nitric oxide synthase; COX-2, cyclooxygenase-2; NO, nitric oxide; PGE2, prostaglandin E2; AGT, angiotensinogen; Ang I, angiotensin I; Ang II, angiotensin II; ACE, angiotensin-converting enzyme; AC, adenylate cyclase; ATP, adenosine triphosphate; cAMP, cyclic adenosine monophosphate; PKA, protein kinase A; CREB, cAMP response element binding protein; V1aR, vasopressin receptor type 1a; V2R, vasopressin receptor type 2; AT1R, angiotensin II receptor type 1; ENaC, epithelial Na+ channel; Nedd4-2, neural precursor cell expressed, developmentally down-regulated 4-2; P, phosphorylated
